A drug

Properties
* Formula: C5H3N4O. Na
* Exact mass: 158.0205
* Mol weight: 158.09

Efficacy
* Gout suppressant, Uric acid biosynthesis inhibitor, Xanthine oxidase inhibitor

Targets
* XDH

Pathways of the targets
* Purine metabolism (hsa00230)

Interactions
* CYP inhibition: CYP1A2

Class
* Cardiovascular agent
* DG01503  Xanthine dehydrogenase inhibitor
* Musculo-skeletal system agent
* DG03130  Xanthin oxidase inhibitor
* Metabolizing enzyme inhibitor
* DG01634  CYP1A2 inhibitor

This drug is Allopurinol sodium.
KEGG drug D07564
Also called: Aloprim (TN)

Classification
* Anatomical Therapeutic Chemical (ATC) classification > M MUSCULO-SKELETAL SYSTEM > M04 ANTIGOUT PREPARATIONS > M04A ANTIGOUT PREPARATIONS > M04AA Preparations inhibiting uric acid production > M04AA01 Allopurinol
* USP drug classification > Antigout Agents > Allopurinol
* USP drug classification > Antineoplastics > Antineoplastic Adjuncts/Mitigators > Allopurinol
* Drug groups > Cardiovascular agent > DG01503  Xanthine dehydrogenase inhibitor > DG00779  Allopurinol
* Drug groups > Musculo-skeletal system agent > DG03130  Xanthin oxidase inhibitor > DG00779  Allopurinol
* Drug groups > Metabolizing enzyme inhibitor > DG01634  CYP1A2 inhibitor > DG00779  Allopurinol
* Target-based classification of drugs > Enzymes > Oxidoreductases (EC1) > Xanthine dehydrogenase/oxidase > XDH
* Drug metabolizing enzymes and transporters [br08309.html] > Drug metabolizing enzymes
* Pharmacogenomic biomarkers [br08341.html] > Polymorphisms and mutations affecting drug response

Comment
* ATC code: M04AA01
* Chemical structure group: DG00779
* Product (DG00779): D00224<JP/US> D07564<US>

Cross-references
* CAS: 17795-21-0
* PubChem: 51091885
* LigandBox: D07564
